SH3BP4 (SH3-domain binding protein 4)
Signalling relations curated in SPIKE. Organism: Homo sapiens.

- Interacts with: YWHAE (Y2H) [PMID 20936779]; YWHAG (Y2H) [PMID 15324660, 17145710]; YWHAZ [PMID 15161933]; YWHAB (Y2H) [PMID 17145710]; YWHAQ (Y2H) [PMID 17145710, 17353931]; SFN [PMID 15778465]; GIPC1 (Y2H) [PMID 17145710, 17353931]